A biochemical reaction

Equation:
UDP-alpha-D-galactose + UDP-N-acetyl-alpha-D-glucosamine <=> UMP + UDP-N-acetyl-6-(alpha-D-galactose-1-phospho)-alpha-D-glucosamine

Compounds:
* UDP-N-acetyl-alpha-D-glucosamine (C00043, C17H27N3O17P2)
* UDP-alpha-D-galactose (C00052, C15H24N2O17P2)
* UMP (C00105, C9H13N2O9P)
* UDP-N-acetyl-6-(alpha-D-galactose-1-phospho)-alpha-D-glucosamine (C04739, C23H38N3O25P3)

Substrate-product pairs:
* UDP-alpha-D-galactose / UMP (RC00002)
* UDP-N-acetyl-alpha-D-glucosamine / UDP-N-acetyl-6-(alpha-D-galactose-1-phospho)-alpha-D-glucosamine (RC00017)

Name of this reaction: UDP-alpha-D-galactose:UDP-N-acetyl-alpha-D-glucosamine galactose phosphotransferase
KEGG reaction R00504

Enzymes:
* UDP-galactose---UDP-N-acetylglucosamine galactose phosphotransferase (EC 2.7.8.18)

Cross-references:
* RHEA: 22443
